MitoTEMPO
Bos taurus, Comparative Toxicogenomics Database, MeSH C555916

Effects on cell and tissue processes:
- MitoTEMPO inhibits the reaction [KNG1 protein affects cellular calcium ion homeostasis], in Aorta, Endothelial Cells (PMID 30662585)
- MitoTEMPO inhibits the reaction [[KNG1 protein affects nitric oxide metabolic process] which results in increased abundance of Nitric Oxide], in Aorta, Endothelial Cells (PMID 30662585)
- MitoTEMPO inhibits the reaction [MPO protein results in increased reactive nitrogen species metabolic process], in Aorta, Endothelial Cells, Cells, Cultured (PMID 34085520)
- MitoTEMPO inhibits the reaction [[MPO protein results in increased reactive nitrogen species metabolic process] which results in increased abundance of Hypochlorous Acid], in Aorta, Endothelial Cells, Cells, Cultured (PMID 34085520)
- MitoTEMPO inhibits the reaction [[PTH protein affects reactive oxygen species metabolic process] which results in increased abundance of Reactive Oxygen Species], in Aorta, Endothelial Cells, Mitochondria (PMID 30662585)
